Metabolism in Migraine Pathophysiology and Susceptibility
The Role of Metabolism in Migraine Pathophysiology and Susceptibility. Olivia Grech, et al. Life (Basel). 2021 May;11(5):415. PMC8147354, F1

Perturbations in metabolic pathways as demonstrated in patient and animal studies. Neuroimaging studies in patients have exhibited disturbances in the ATP-PCR pathway which indicate a low free energy availability coupled with an increased metabolic rate. Glucose hypometabolism has been noted in migraine patients in addition to increased lactate, a product of anaerobic glycolysis. In animal studies however glycolysis is increased due to the rapid increase in ATP demand following headache mechanisms. This rapid incline also results in rapid NADH oxidation, which may lead to tissue hypoxia and anaerobic respiration.
